mosapride
Mus musculus, Comparative Toxicogenomics Database, MeSH C062720

Interactions in context:
- mosapride inhibits the reaction [Loperamide results in decreased expression of ANO1 mRNA] (PMID 37375548)
- mosapride inhibits the reaction [Loperamide results in decreased expression of ANO1 protein] (PMID 37375548)
- mosapride inhibits the reaction [Loperamide results in decreased expression of HTR4 mRNA] (PMID 37375548)
- mosapride inhibits the reaction [Loperamide results in decreased expression of MYLK mRNA] (PMID 37375548)
- mosapride inhibits the reaction [Loperamide results in decreased expression of NOS1 protein] (PMID 37375548)
- mosapride inhibits the reaction [Loperamide results in decreased expression of RYR3 mRNA] (PMID 37375548)

Effects on cell and tissue processes:
- mosapride inhibits the reaction [Loperamide results in decreased intestinal motility], in Intestines (PMID 37375548)
